a 1D-myo-inositol-1-phospho-N-[(R)-2-hydroxy-very-long-chain fatty acyl]-(R)-4-hydroxysphingoid base (cpd39027) in ModelSEED biochemistry

formula C12H21NO13PR2, charge -1; SMILES *[C@@H](O)C(=O)N[C@@H](COP(=O)([O-])O[C@@H]1[C@H](O)[C@H](O)[C@@H](O)[C@H](O)[C@H]1O)[C@H](O)[C@@H](*)O

Synonyms: (4R)-4-hydroxy-N-[(2R)-2-hydroxy-very-long-chain-acyl]-1-O-[(1D-myo-inositol-1-O-yl)hydroxyphosphoryl]sphinganine

ChEBI 155926

Formed in:
- L-1-phosphatidyl-inositols + an N-(2R-hydroxy-very-long-chain fatty acyl)-(R)-4-hydroxysphingoid base <=> a 1D-myo-inositol-1-phospho-N-[(R)-2-hydroxy-very-long-chain fatty acyl]-(R)-4-hydroxysphingoid base + a 1,2-diacyl-sn-glycerol (rxn55709)
Consumed in:
- GDP-mannose + a 1D-myo-inositol-1-phospho-N-[(R)-2-hydroxy-very-long-chain fatty acyl]-(R)-4-hydroxysphingoid base <=> GDP + an alpha-D-mannosyl-(1<->6)-1D-myo-inositol-1-phospho-N-[(R)-2-hydroxy-very-long-chain fatty acyl]-(R)-4-hydroxysphingoid base (rxn55722)
- UDPglucuronate + a 1D-myo-inositol-1-phospho-N-[(R)-2-hydroxy-very-long-chain fatty acyl]-(R)-4-hydroxysphingoid base <=> UDP + an alpha-D-glucuronosyl-(1<->6)-1D-myo-inositol-1-phospho-N-[(R)-2-hydroxy-very-long-chain fatty acyl]-(R)-4-hydroxysphingoid base (rxn55896)